Reaction: a lipid A-core oligosaccharide + O-polysaccharide = a polyisoprenyl diphosphate + a lipopolysaccharide
Not balanced or not checked.

The same reaction in each source database:
- MetaCyc: a lipid A-core oligosaccharide + a lipid-linked O antigen => a lipopolysaccharide + a polyisoprenyl diphosphate

Names: O-antigen ligase
EC numbers: 2.4.99.26 (O-antigen ligase)
Source identifiers: MetaCyc RXN-13611
MetaNetX MNXR118202
